Nicotine (part 2 of 4)
Rattus norvegicus, Comparative Toxicogenomics Database, MeSH D009538

- Nicotine inhibits the reaction [lipopolysaccharide, Escherichia coli O111 B4 results in increased expression of NOS2 mRNA] (PMID 27984197)
- [Saquinavir co-treated with Nicotine co-treated with Ritonavir] results in decreased expression of NOTCH4 protein (PMID 20722969)
- [Saquinavir co-treated with Nicotine] results in decreased expression of NOTCH4 protein (PMID 20722969)
- Vitamin E inhibits the reaction [[Nicotine co-treated with Ritonavir co-treated with Saquinavir] results in decreased expression of NOTCH4 protein] (PMID 20722969)
- Vitamin E inhibits the reaction [[Nicotine co-treated with Saquinavir] results in decreased expression of NOTCH4 protein] (PMID 20722969)
- Hexamethonium inhibits the reaction [Nicotine results in increased expression of NPY mRNA] (PMID 2233698)
- Nicotine results in increased expression of and results in increased activity of NR1H3 protein (PMID 24368177)
- Folic Acid inhibits the reaction [Nicotine results in decreased activity of OGDH protein] (PMID 29972271)
- Folic Acid inhibits the reaction [Nicotine results in decreased expression of PARP1 protein] (PMID 29972271)
- Nicotine results in decreased phosphorylation of and results in decreased activity of PDGFRB protein (PMID 20447445)
- Nicotine results in increased phosphorylation of and results in increased activity of PLCG1 protein (PMID 15138183)
- imidacloprid promotes the reaction [Nicotine results in increased expression of PNMT protein] (PMID 29246838)
- [Nicotine results in increased abundance of Cotinine] which results in increased expression of PNPLA2 mRNA (PMID 29617909)
- [Nicotine results in increased abundance of Cotinine] which results in increased expression of PNPLA2 protein (PMID 29617909)
- Acetylcysteine inhibits the reaction [Nicotine results in increased expression of PTGS2 protein] (PMID 18068289)
- ferulic acid inhibits the reaction [Nicotine results in increased expression of PTGS2 protein] (PMID 18068289)
- [Cholecalciferol co-treated with Nicotine] results in increased expression of RAMP1 protein (PMID 19910445)
- [Cholecalciferol co-treated with Nicotine] results in increased expression of RAMP2 protein (PMID 19910445)
- [Cholecalciferol co-treated with Nicotine] results in increased expression of RAMP3 protein (PMID 19910445)
- Nicotine inhibits the reaction [Acetic Acid results in increased expression of RELA protein] (PMID 23810507)
- Nicotine inhibits the reaction [Vanadium results in decreased expression of SLC18A3 protein] (PMID 22119111)
- Nicotine promotes the reaction [Bucladesine results in increased expression of SLC18A3 protein] (PMID 20361958)
- Tetradecanoylphorbol Acetate inhibits the reaction [Nicotine results in decreased activity of SLC1A1 protein] (PMID 24355585)
- Nicotine affects the reaction [Hemicholinium 3 binds to SLC5A7 protein] (PMID 21633116)
- Dihydro-beta-Erythroidine affects the reaction [Nicotine results in decreased activity of SLC6A3 protein] (PMID 23999947)
- Mecamylamine affects the reaction [Nicotine results in decreased activity of SLC6A3 protein] (PMID 23999947)
- Nicotine results in increased expression of and results in increased phosphorylation of SMAD3 protein (PMID 22691361)
- [Nicotine results in increased abundance of Cotinine] which results in increased expression of SOD1 mRNA (PMID 29617909)
- [Nicotine results in increased abundance of Cotinine] which results in increased expression of SOD1 protein (PMID 29617909)
- [Nicotine results in increased abundance of Cotinine] which results in increased expression of SOD2 protein (PMID 29617909)
- [Nicotine results in increased abundance of Cotinine] which results in increased expression of SREBF1 mRNA (PMID 29617909)
- Taurine inhibits the reaction [Nicotine results in decreased expression of STAR mRNA] (PMID 20498001)
- Taurine inhibits the reaction [Nicotine results in decreased expression of STAR protein] (PMID 20498001)
- Bungarotoxins inhibits the reaction [Nicotine results in increased phosphorylation of STAT3 protein] (PMID 34153408)
- Hexamethonium inhibits the reaction [[Nicotine co-treated with Butylhydroxybutylnitrosamine] results in increased expression of STAT3 protein modified form] (PMID 29501575)
- methyllycaconitine inhibits the reaction [[Nicotine co-treated with Butylhydroxybutylnitrosamine] results in increased expression of STAT3 protein modified form] (PMID 29501575)
- [Nicotine co-treated with Butylhydroxybutylnitrosamine] results in increased expression of STAT3 protein modified form (PMID 29501575)
- Mecamylamine inhibits the reaction [Nicotine results in increased expression of TACR1 mRNA] (PMID 26524655)
- Mecamylamine inhibits the reaction [Nicotine results in increased expression of TACR1 protein] (PMID 26524655)
- methyllycaconitine inhibits the reaction [Nicotine results in increased expression of TACR1 mRNA] (PMID 26524655)
- methyllycaconitine inhibits the reaction [Nicotine results in increased expression of TACR1 protein] (PMID 26524655)
- [conotoxin AuIB co-treated with triethyl-(beta-4-stilbenoxyethyl)ammonium co-treated with ZM 241385] inhibits the reaction [imidacloprid promotes the reaction [Nicotine results in increased expression of TH mRNA]] (PMID 29246838)
- [conotoxin AuIB co-treated with triethyl-(beta-4-stilbenoxyethyl)ammonium co-treated with ZM 241385] inhibits the reaction [Nicotine results in increased expression of TH mRNA] (PMID 29246838)
- conotoxin AuIB inhibits the reaction [imidacloprid promotes the reaction [Nicotine results in increased expression of TH mRNA]] (PMID 29246838)
- conotoxin AuIB inhibits the reaction [Nicotine results in increased expression of TH mRNA] (PMID 29246838)
- exoenzyme C3, Clostridium botulinum inhibits the reaction [Nicotine results in increased expression of TH mRNA] (PMID 29246838)
- imidacloprid promotes the reaction [Nicotine results in increased expression of TH mRNA] (PMID 29246838)
- imidacloprid promotes the reaction [Nicotine results in increased expression of TH protein] (PMID 29246838)
- [N-(2-(4-bromocinnamylamino)ethyl)-5-isoquinolinesulfonamide co-treated with exoenzyme C3, Clostridium botulinum] inhibits the reaction [Nicotine results in increased expression of TH mRNA] (PMID 29246838)
- N-(2-(4-bromocinnamylamino)ethyl)-5-isoquinolinesulfonamide inhibits the reaction [Nicotine results in increased expression of TH mRNA] (PMID 29246838)
- triethyl-(beta-4-stilbenoxyethyl)ammonium inhibits the reaction [imidacloprid promotes the reaction [Nicotine results in increased expression of TH mRNA]] (PMID 29246838)
- triethyl-(beta-4-stilbenoxyethyl)ammonium inhibits the reaction [Nicotine results in increased expression of TH mRNA] (PMID 29246838)
- ZM 241385 inhibits the reaction [imidacloprid promotes the reaction [Nicotine results in increased expression of TH mRNA]] (PMID 29246838)
- ZM 241385 inhibits the reaction [Nicotine results in increased expression of TH mRNA] (PMID 29246838)
- [Saquinavir co-treated with Nicotine co-treated with Ritonavir] results in decreased expression of TJP1 protein (PMID 20722969)
- [Saquinavir co-treated with Nicotine] results in decreased expression of TJP1 protein (PMID 20722969)
- Vitamin E inhibits the reaction [[Nicotine co-treated with Ritonavir co-treated with Saquinavir] results in decreased expression of TJP1 protein] (PMID 20722969)
- Vitamin E inhibits the reaction [[Nicotine co-treated with Saquinavir] results in decreased expression of TJP1 protein] (PMID 20722969)
- Nicotine inhibits the reaction [lipopolysaccharide, Escherichia coli O111 B4 results in increased expression of TLR4 mRNA] (PMID 27984197)
- Acetylcysteine inhibits the reaction [Nicotine results in increased expression of TNF protein] (PMID 17216608)
- erdosteine inhibits the reaction [Nicotine results in increased expression of TNF protein] (PMID 17216608)
- Mecamylamine inhibits the reaction [Nicotine results in decreased expression of TNF mRNA] (PMID 15135227)
- Nicotine inhibits the reaction [lipopolysaccharide, Escherichia coli O111 B4 results in increased expression of TNF mRNA] (PMID 27984197)
- [Nicotine results in increased abundance of Cotinine] which results in increased expression of TNF mRNA (PMID 29617909)
- Vitamin E inhibits the reaction [Nicotine results in increased expression of TNF protein] (PMID 17216608)
- Dihydro-beta-Erythroidine inhibits the reaction [Nicotine results in increased expression of TNFRSF11B mRNA] (PMID 29981921)
- Dihydro-beta-Erythroidine inhibits the reaction [Nicotine results in decreased expression of TNFSF11 mRNA] (PMID 29981921)
- TP53 protein affects the susceptibility to Nicotine (PMID 15983034)
- Mecamylamine inhibits the reaction [Nicotine results in increased expression of TRPV1 mRNA] (PMID 26524655)
- Mecamylamine inhibits the reaction [Nicotine results in increased expression of TRPV1 protein] (PMID 26524655)
- methyllycaconitine inhibits the reaction [Nicotine results in increased expression of TRPV1 mRNA] (PMID 26524655)
- methyllycaconitine inhibits the reaction [Nicotine results in increased expression of TRPV1 protein] (PMID 26524655)
- TRPV1 protein affects the susceptibility to Nicotine (PMID 19483072)
- 2-(4-morpholinyl)-8-phenyl-4H-1-benzopyran-4-one inhibits the reaction [Nicotine inhibits the reaction [1-Methyl-4-phenylpyridinium results in decreased expression of TXN1 protein]] (PMID 28082123)
- 2-(4-morpholinyl)-8-phenyl-4H-1-benzopyran-4-one inhibits the reaction [Nicotine results in increased expression of TXN1 protein] (PMID 28082123)
- methyllycaconitine inhibits the reaction [Nicotine inhibits the reaction [1-Methyl-4-phenylpyridinium results in decreased expression of TXN1 protein]] (PMID 28082123)
- methyllycaconitine inhibits the reaction [Nicotine results in increased expression of TXN1 protein] (PMID 28082123)
- Nicotine inhibits the reaction [1-Methyl-4-phenylpyridinium results in decreased expression of TXN1 protein] (PMID 28082123)
- Nicotine inhibits the reaction [Tunicamycin results in increased splicing of XBP1 mRNA] (PMID 18477628)
- Sodium Acetate inhibits the reaction [Nicotine results in increased activity of XDH protein] (PMID 31857090)

Effects on cell and tissue processes:
- Nicotine results in decreased adipose tissue development, in Viscera (PMID 31857090)
- Nicotine results in increased adipose tissue development, in Adipose Tissue, Brown (PMID 33091441)
- Sodium Acetate inhibits the reaction [Nicotine results in decreased adipose tissue development], in Viscera (PMID 31857090)
- Nicotine affects adrenergic receptor activity, in Cerebellum (PMID 26419632)
- Nicotine promotes the reaction [Chlorpyrifos affects adrenergic receptor activity], in Cerebellum (PMID 26419632)
- Nicotine results in decreased aldosterone biosynthetic process, in Fetus, Adrenal Glands (PMID 26776438)
- Nicotine results in increased alkaline phosphatase activity, in Plasma (PMID 31857090)
- Nicotine results in increased alkaline phosphatase activity, in Liver (PMID 31857090)
- Sodium Acetate inhibits the reaction [Nicotine results in increased alkaline phosphatase activity], in Plasma (PMID 31857090)
- Sodium Acetate inhibits the reaction [Nicotine results in increased alkaline phosphatase activity], in Liver (PMID 31857090)
- Nicotine results in decreased androgen biosynthetic process, in Leydig Cells, Cells, Cultured (PMID 28986172)
- EGR1 protein inhibits the reaction [triethyl-(beta-4-stilbenoxyethyl)ammonium inhibits the reaction [Nicotine results in increased angiogenesis]], in Lung, Microvessels, Endothelial Cells, Tumor Cells, Cultured (PMID 22198237)
- Nicotine affects angiogenesis, in Gonads, Adipose Tissue, White, Microvessels (PMID 31622651)
- Nicotine affects angiogenesis, in Subcutaneous Fat, Abdominal, Adipose Tissue, White, Microvessels (PMID 31622651)
- Nicotine results in increased angiogenesis, in Aorta (PMID 22198237)
- Nicotine results in increased angiogenesis, in Retina (PMID 22198237)
- Nicotine results in increased angiogenesis, in Subcutaneous Fat (PMID 32512034)
- triethyl-(beta-4-stilbenoxyethyl)ammonium inhibits the reaction [Nicotine results in increased angiogenesis], in Aorta (PMID 22198237)
- triethyl-(beta-4-stilbenoxyethyl)ammonium inhibits the reaction [Nicotine results in increased angiogenesis], in Retina (PMID 22198237)
- Acetylcysteine inhibits the reaction [Nicotine results in increased apoptotic process], in Myocytes, Cardiac (PMID 17216608)
- Bungarotoxins inhibits the reaction [Nicotine inhibits the reaction [Tunicamycin results in increased apoptotic process]], in PC12 Cells (PMID 15488331)
- CHRNA7 protein affects the reaction [Nicotine inhibits the reaction [Tunicamycin results in increased apoptotic process]], in PC12 Cells (PMID 15488331)
- Diltiazem inhibits the reaction [Nicotine inhibits the reaction [Tunicamycin results in increased apoptotic process]], in PC12 Cells (PMID 15488331)
- erdosteine inhibits the reaction [Nicotine results in increased apoptotic process], in Myocytes, Cardiac (PMID 17216608)
- [Ethanol co-treated with Nicotine] results in increased apoptotic process, in Dentate Gyrus (PMID 12218695)
- Glutathione inhibits the reaction [Nicotine results in increased apoptotic process], in Myocytes, Cardiac (PMID 20339300)
- IGF1 protein inhibits the reaction [Nicotine results in increased apoptotic process], in Bone Marrow, Stem Cells (PMID 39207236)
- Nicotine inhibits the reaction [Ethanol results in increased apoptotic process], in Cerebral Cortex, Neurons, Cells, Cultured (PMID 16237857)
- Nicotine inhibits the reaction [Ethanol results in increased apoptotic process], in Cerebellum, Neurons, Cells, Cultured (PMID 16237857)
- Nicotine inhibits the reaction [Lipopolysaccharides results in increased apoptotic process], in Myocytes, Cardiac (PMID 12575980)
- Nicotine inhibits the reaction [PDGFRB protein results in decreased apoptotic process], in Brain Stem (PMID 20447445)
- Nicotine inhibits the reaction [Tunicamycin results in increased apoptotic process], in PC12 Cells (PMID 15488331, 18477628)
- Nicotine results in decreased apoptotic process, in Pancreatic Stellate Cells, Cells, Cultured (PMID 34153408)
- Nicotine results in increased apoptotic process, in Insulin-Secreting Cells (PMID 18203686, 18852877)
- Nicotine results in increased apoptotic process, in Myocytes, Cardiac (PMID 17216608, 20339300)
- Nicotine results in increased apoptotic process, in Brain Stem (PMID 20447445)
- Nicotine results in increased apoptotic process, in Dentate Gyrus (PMID 12218695)
- Nicotine results in increased apoptotic process, in Leydig Cells, Cells, Cultured (PMID 28986172)
- Nicotine results in increased apoptotic process, in Urinary Bladder, Urothelium (PMID 31678612)
- Nicotine results in increased apoptotic process, in Bone Marrow, Stem Cells (PMID 39207236)
- Nifedipine inhibits the reaction [Nicotine inhibits the reaction [Tunicamycin results in increased apoptotic process]], in PC12 Cells (PMID 15488331)
- Tubocurarine inhibits the reaction [Nicotine inhibits the reaction [Tunicamycin results in increased apoptotic process]], in PC12 Cells (PMID 15488331)
- Vitamin E inhibits the reaction [Nicotine results in increased apoptotic process], in Myocytes, Cardiac (PMID 17216608)
- Nicotine results in decreased bone remodeling, in Fetus, Bone and Bones (PMID 29981921)
- Nicotine results in increased C21-steroid hormone biosynthetic process, in Placenta (PMID 29486207)
- [Nicotine results in increased C21-steroid hormone biosynthetic process] which results in increased abundance of Corticosterone, in Placenta (PMID 29486207)
- Dextroamphetamine inhibits the reaction [Nicotine affects calcium ion transport], in Superior Cervical Ganglion, Neurons (PMID 27260673)
- Ketamine inhibits the reaction [Nicotine affects calcium ion transport], in Superior Cervical Ganglion, Neurons (PMID 27260673)
- Methamphetamine inhibits the reaction [Nicotine affects calcium ion transport], in Superior Cervical Ganglion, Neurons (PMID 27260673)
- Nicotine affects calcium ion transport, in Superior Cervical Ganglion, Neurons (PMID 27260673)
- p-Hydroxyamphetamine affects the reaction [Nicotine affects calcium ion transport], in Superior Cervical Ganglion, Neurons (PMID 27260673)
- Nicotine affects calcium-mediated signaling, in Spleen, T-Lymphocytes, Cells, Cultured (PMID 15138183)
- Nicotine affects cardiac muscle cell development, in Myocytes, Cardiac (PMID 25280790)
- Nicotine affects cardiac muscle contraction, in Heart Ventricles (PMID 19728315)
- Nicotine affects cartilage development, in Fetus, Growth Plate, Cartilage, Chondrocytes (PMID 34245815)
- [Nicotine affects cartilage development] which results in decreased abundance of Glycosaminoglycans, in Fetus, Growth Plate, Cartilage, Chondrocytes (PMID 34245815)
- Nicotine results in decreased cartilage development, in Cartilage, Articular (PMID 39098741)
- [Nicotine results in decreased cartilage development] which results in decreased proteoglycan biosynthetic process, in Cartilage, Articular (PMID 39098741)
- Nicotine affects cell death, in Brain (PMID 20426880)
- Nicotine results in decreased cell death, in CA1 Region, Hippocampal (PMID 11226671)
- Nicotine results in decreased cell death, in CA3 Region, Hippocampal (PMID 11226671)
- Nicotine results in decreased cell death, in Dentate Gyrus (PMID 11226671)
- Nicotine results in decreased cell death, in PC12 Cells (PMID 15707677)
- Nicotine results in increased cell death, in PC12 Cells (PMID 15707677)
- Nicotine results in increased cell death, in Skin, Surgical Flaps (PMID 3594060)
- Nicotine results in increased cell differentiation, in Pulmonary Alveoli (PMID 17215434)
- 2-chloro-5-nitrobenzanilide inhibits the reaction [9-deoxy-delta-9-prostaglandin D2 inhibits the reaction [Nicotine results in increased cell population proliferation]], in Pulmonary Alveoli (PMID 17215434)
- 9-deoxy-delta-9-prostaglandin D2 inhibits the reaction [Nicotine results in increased cell population proliferation], in Pulmonary Alveoli (PMID 17215434)
- Allopurinol inhibits the reaction [Nicotine results in increased cell population proliferation], in Pancreas, Acinar Cells, Cell Line, Tumor (PMID 18204935)
- [Ethanol co-treated with Nicotine] results in decreased cell population proliferation, in Dentate Gyrus (PMID 12218695)
- FGF2 protein affects the reaction [Nicotine results in increased cell population proliferation], in Lateral Ventricles, Neural Stem Cells (PMID 17241745, 18190895)
- [FGF2 protein binds to and results in increased activity of FGFR1 protein] affects the reaction [Nicotine results in increased cell population proliferation], in Lateral Ventricles, Neural Stem Cells (PMID 17241745)
- Mecamylamine inhibits the reaction [Nicotine results in increased cell population proliferation], in Lateral Ventricles, Neural Stem Cells (PMID 17241745)
- Nicotine results in decreased cell population proliferation, in Dentate Gyrus (PMID 12218695)
- Nicotine results in decreased cell population proliferation, in Spleen, T-Lymphocytes, Cells, Cultured (PMID 15138183)
- Nicotine results in decreased cell population proliferation, in Leydig Cells (PMID 28986172)
- Nicotine results in increased cell population proliferation, in Pulmonary Alveoli (PMID 17215434)
- Nicotine results in increased cell population proliferation, in Lateral Ventricles, Neural Stem Cells (PMID 17241745, 18190895)
- Nicotine results in increased cell population proliferation, in Pancreas, Acinar Cells, Cell Line, Tumor (PMID 18204935)
- [SU 5402 results in decreased activity of FGFR1 protein] inhibits the reaction [Nicotine results in increased cell population proliferation], in Lateral Ventricles, Neural Stem Cells (PMID 17241745)
- Nicotine results in increased cellular lipid catabolic process, in Brain (PMID 23033686)
- Nicotine results in increased cellular metabolic process, in Pancreatic Stellate Cells, Cells, Cultured (PMID 34153408)
- Nicotine affects cellular respiration, in Insulin-Secreting Cells (PMID 18852877)
- Acetylcysteine inhibits the reaction [Nicotine results in increased cellular senescence], in Insulin-Secreting Cells, Cell Line, Tumor (PMID 32473187)
- Mecamylamine inhibits the reaction [Nicotine results in increased cellular senescence], in Insulin-Secreting Cells, Cell Line, Tumor (PMID 32473187)
- Nicotine results in increased cellular senescence, in Insulin-Secreting Cells, Cell Line, Tumor (PMID 32473187)
- Nifedipine inhibits the reaction [Nicotine results in increased cellular senescence], in Insulin-Secreting Cells, Cell Line, Tumor (PMID 32473187)
- Nicotine results in decreased chemical synaptic transmission, in Diaphragm, Phrenic Nerve, Neuromuscular Junction (PMID 6489864)
- Nicotine affects cholesterol biosynthetic process, in Serum (PMID 29155039)
- Nicotine results in decreased cholesterol biosynthetic process, in Fetus, Serum (PMID 30036686)
- Nicotine results in increased cholesterol biosynthetic process, in Serum (PMID 30036686)
- Nicotine results in increased cholesterol biosynthetic process, in Plasma (PMID 31857090)
- Nicotine results in increased cholesterol biosynthetic process, in Liver (PMID 31857090)
- Sodium Acetate inhibits the reaction [Nicotine results in increased cholesterol biosynthetic process], in Plasma (PMID 31857090)
- Atorvastatin inhibits the reaction [Nicotine affects cholesterol homeostasis], in Serum (PMID 20694523)
- Fenofibrate inhibits the reaction [Nicotine affects cholesterol homeostasis], in Serum (PMID 20694523)
- Nicotine affects cholesterol homeostasis, in Serum (PMID 20694523, 31972234)
- [Nicotine affects cholesterol homeostasis] which affects the abundance of Cholesterol, in Serum (PMID 31972234)
- [Nicotine affects cholesterol homeostasis] which affects the abundance of Cholesterol, HDL, in Serum (PMID 31972234)
- [Nicotine affects cholesterol homeostasis] which affects the abundance of Cholesterol, LDL, in Serum (PMID 31972234)
- Nicotine results in decreased chondrocyte development, in Fetus, Cartilage (PMID 31299270)
- Nicotine results in increased chondrocyte differentiation, in Fetus, Growth Plate (PMID 29981921)
- Nicotine promotes the reaction [Arginine results in increased collagen fibril organization], in Pancreas (PMID 34153408)
- Nicotine results in decreased dendrite arborization, in Purkinje Cells (PMID 27782041)
- Nicotine results in decreased detection of increased carbon dioxide by carotid body chemoreceptor signaling, in Carotid Body (PMID 27329243)
- dexpanthenol inhibits the reaction [[Nicotine results in increased detection of oxidative stress] which results in increased abundance of Malondialdehyde], in Liver (PMID 38229321)
- Nicotine results in decreased detection of oxidative stress, in Plasma (PMID 25662863)
- Nicotine results in increased detection of oxidative stress, in Liver (PMID 25662863, 38229321)
- [Nicotine results in increased detection of oxidative stress] which results in increased abundance of Malondialdehyde, in Liver (PMID 38229321)
- Nicotine affects DNA methylation on cytosine within a CG sequence, in Spermatozoa (PMID 32994467)
- [Nicotine affects DNA methylation on cytosine within a CG sequence] which results in decreased methylation of DLG4 gene, in Spermatozoa (PMID 32994467)
- [Nicotine affects DNA methylation on cytosine within a CG sequence] which results in decreased methylation of GRID1 gene, in Spermatozoa (PMID 32994467)
- [Nicotine affects DNA methylation on cytosine within a CG sequence] which results in increased methylation of LRRTM4 gene, in Spermatozoa (PMID 32994467)
- [Nicotine affects DNA methylation on cytosine within a CG sequence] which results in increased methylation of NRXN3 gene, in Spermatozoa (PMID 32994467)
